Source: MetaCyc pathway diagram

Processes:
1. (2R)-homocitrate => cis-homoaconitate + H2O
   catalysed by: methanogen homoaconitase (HacB, HacA); homoaconitase
2. cis-homoaconitate + H2O => (1R,2S)-homoisocitrate
   catalysed by: homoaconitase (LysU, LysT); methanogen homoaconitase (HacB, HacA) (inhibited by (2S)-homocitrate, trans-homoaconitate); homoaconitase
3. (1R,2S)-homoisocitrate + NAD+ => NADH + 2-oxoadipate + CO2
   catalysed by: homo-isocitrate dehydrogenase; homoisocitrate dehydrogenase; AksF
4. 2-oxoadipate + glu <=> L-2-aminoadipate + 2-oxoglutarate
   catalysed by: α-aminoadipate aminotransferase; LysN; kynurenine/alpha-aminoadipate aminotransferase
5. ATP + L-2-aminoadipate + a holo-[LYS2 L-2-aminoadipyl-carrier-protein] => diphosphate + L-2-aminoadipyl-[LYS2 L-2-aminoadipyl-carrier-protein] + AMP
6. H+ + NADPH + L-2-aminoadipyl-[LYS2 L-2-aminoadipyl-carrier-protein] => a holo-[LYS2 L-2-aminoadipyl-carrier-protein] + NADP+ + allysine
7. H+ + NADPH + glu + allysine => L-saccharopine + H2O + NADP+
   catalysed by: saccharopine dehydrogenase (NADP+, L-glutamate-forming)
8. NAD+ + L-saccharopine + H2O => lys + 2-oxoglutarate + NADH + H+
   catalysed by: saccharopine dehydrogenase (NAD+, L-lysine-forming)
9. acetyl-CoA + H2O + 2-oxoglutarate <=> H+ + coenzyme A + (2R)-homocitrate
   catalysed by: homocitrate synthase; NifV; AksA; Hcs (inhibited by arg, S-(2-aminoethyl)-L-cysteine, lys); homocitrate synthase [nuclear lumen]

This is the pathway L-lysine biosynthesis IV

Identifier: LYSINE-AMINOAD-PWY
